ZNF652 (zinc finger protein 652)
Homo sapiens, CollecTRI

Content: signed transcription factor to target gene interactions collected from curated and text-mined resources

Targets with no sign in the literature, counted as activated by default (1):
- TCF12 (transcription factor 12): ExTRI; PMID 18456661
